Simple overview of the Hippo signaling pathway and YAP
The Effects of YAP and Its Related Mechanisms in Central Nervous System Diseases. Jiayan Jin, et al. Front Neurosci. 2020;14:595. PMC7333666, F1

A simple overview of the Hippo signaling pathway and YAP. The core components of the Hippo signaling pathway are Mst1/2, LATs1/2, YAP/TAZ, and target genes, which are closely connected, especially YAP. The retention method for YAP is in the nucleus and cytoplasm. In the cytoplasm, YAP/TAZ can blind to some specific proteins (such as the 14-3-3 protein) through direct LATs1/2 phosphorylation and indirect Mst1/2 activation. At the same time, SAV1 and MOB1 are defined as regulatory proteins of Mst1/2 and LATs1/2, respectively. Besides, PP2A can inhibit the Mst1/2–SAV1 complex, while both NF2 and AMOT can regulate the LATs1/2–MOB1 complex. In the nucleus transferred from the cytoplasm, YAP can express a series of target genes through interacting with transcription factors, like TEAD family, Smad, p73, ErbB4, Runx1/2, Pax, and TBX5. Finally, when suffering from certain physiological and pathological damage, YAP will degrade.

Candidate Homo sapiens genes, from OCR of the figure and alias matching: MST1, SAV1, NF2, LATS1, LATS2, FGF1, NRP1, TEAD1, TEAD2, TEAD4, TEAD3, ERBB4, RUNX1, RUNX2, TBX5
